MNXR148619: phosphonoacetaldehyde:NAD+ oxidoreductase

Reaction: NADH (MNXM10) + 2 H(+) (MNXM1) + phosphonoacetate (MNXM3034) = phosphonoacetaldehyde (MNXM803) + NAD(+) (MNXM8) + H2O (WATER)
Mass and charge balanced.
EC numbers: 1.2.1; 1.2.1.-

The same reaction in each source database:
- KEGG R04251 (phosphonoacetaldehyde:NAD+ oxidoreductase): Phosphonoacetaldehyde + NAD+ + H2O <=> Phosphonoacetate + NADH + H+
- MetaCyc RXN-12513: phosphonoacetaldehyde + NAD+ + H2O => phosphonoacetate + NADH + 2 H+
- Rhea 58152: phosphonoacetaldehyde + NAD(+) + H2O = phosphonoacetate + NADH + 2 H(+)
- ModelSEED rxn22959 (phosphonoacetaldehyde dehydrogenase; RXN-12513.c): H2O + NAD + Phosphonoacetaldehyde = NADH + 2 H+ + Fosfonet
